Reaction: hexadecanoyl-CoA + 2-O-sulfo-alpha,alpha-trehalose = CoA + 2-O-sulfo-2'-O-hexadecanoyl-alpha,alpha-trehalose
Mass and charge balanced.
Compounds:
- hexadecanoyl-CoA (MNXM1106160; chebi:57379), C37H62N7O17P3S, charge -4, SMILES CCCCCCCCCCCCCCCC(=O)SCCNC(=O)CCNC(=O)[C@H](O)C(C)(C)COP(=O)([O-])OP(=O)([O-])OC[C@H]1O[C@@H](N2C=NC3=C2N=CN=C3N)[C@H](O)[C@@H]1OP(=O)([O-])[O-]
- 2-O-sulfo-alpha,alpha-trehalose (MNXM40917; chebi:60091), C12H21O14S, charge -1, SMILES O=S(=O)([O-])O[C@H]1[C@@H](O[C@H]2O[C@H](CO)[C@@H](O)[C@H](O)[C@H]2O)O[C@H](CO)[C@@H](O)[C@@H]1O
- CoA (MNXM727276; chebi:57287), C21H32N7O16P3S, charge -4, SMILES CC(C)(COP(=O)([O-])OP(=O)([O-])OC[C@H]1O[C@@H](N2C=NC3=C2N=CN=C3N)[C@H](O)[C@@H]1OP(=O)([O-])[O-])[C@@H](O)C(=O)NCCC(=O)NCCS
- 2-O-sulfo-2'-O-hexadecanoyl-alpha,alpha-trehalose (MNXM82193; chebi:60092), C28H51O15S, charge -1, SMILES CCCCCCCCCCCCCCCC(=O)O[C@H]1[C@@H](O[C@H]2O[C@H](CO)[C@@H](O)[C@H](O)[C@H]2OS(=O)(=O)[O-])O[C@H](CO)[C@@H](O)[C@@H]1O

The same reaction in each source database:
- KEGG: Palmitoyl-CoA + 2-Sulfotrehalose <=> 2-O-Sulfo-2'-palmitoyl-alpha,alpha-trehalose + CoA
- MetaCyc: palmitoyl-CoA + 2-O-sulfo-alpha,alpha-trehalose => 2'-palmitoyl-2-O-sulfo-alpha,alpha-trehalose + coenzyme A
- Rhea: 2-O-sulfo-alpha,alpha-trehalose + hexadecanoyl-CoA = 2-O-sulfo-2'-O-hexadecanoyl-alpha,alpha-trehalose + CoA
- SABIO-RK: Palmitoyl-CoA + Trehalose 2-sulfate = Coenzyme A + Trehalose 2-sulfate-2''-palmitate
- ModelSEED: Palmitoyl-CoA + 2-O-sulfo-alpha,alpha-trehalose = CoA + 2'-palmitoyl-2-O-sulfo-alpha,alpha-trehalose

Names: palmitoyl-CoA:2-O-sulfo-alpha,alpha-trehalose 2'-palmitoyltransferase; 2-O-sulfo trehalose long-chain-acyltransferase
EC numbers: 2.3.1.288 (2-O-sulfo trehalose long-chain-acyltransferase); 2.3.1.da
Source identifiers: KEGG R12466, MetaCyc RXN-17318, Rhea 44060, SABIO-RK 15666, ModelSEED rxn45951
MetaNetX MNXR120833
